Compound: Halfordinol
KEGG compound C10596

[Properties]
- Formula: C14H10N2O2
- Exact mass: 238.0742
- Mol weight: 238.24

[Classification]
- Phytochemical compounds > Alkaloids > Others > Others

[Cross-references]
- CAS: 4210-82-6
- PubChem: 12779
- ChEBI: 5604
- KNApSAcK: C00002341
- J-GLOBAL: J13.634D
